PHK (Phosphorylase kinase Ca2+/CaM-DEPENDENT)
Signalling relations curated in SPIKE. Organism: Homo sapiens.
Phosphorylase kinase is a polymer of 16 subunits, four each of alpha, beta, gamma and delta. The delta subunit is a calmodulin and can be encoded by three different genes

- Complex with members: PHKB, CALM/PK